Riboflavin biosynthesis in Wolbachia sp. subsp. Drosophila simulans (strain wRi)

Class: Cofactor biosynthesis

Sub-pathway: riboflavin from 2-hydroxy-3-oxobutyl phosphate and 5-amino-6-(D-ribitylamino)uracil
Step 1 of 2: 6,7-dimethyl-8-ribityllumazine synthase, gene ribH (WRi_002270), UniProt C0R5L5, EC 2.5.1.78
  (2S)-2-hydroxy-3-oxobutyl phosphate + 5-amino-6-(D-ribitylamino)uracil = 6,7-dimethyl-8-(1-D-ribityl)lumazine + phosphate + 2 H2O + H(+) [RHEA:26152]
  Function: Catalyzes the formation of 6,7-dimethyl-8-ribityllumazine by condensation of 5-amino-6-(D-ribitylamino)uracil with 3,4-dihydroxy-2-butanone 4-phosphate. This is the penultimate step in the biosynthesis of riboflavin.
  Evidence for the pathway: by sequence model
